Investigating the Effect and Potential Mechanism of Rhamnetin 3-O-Alpha-Rhamnoside on Acute Liver Injury In Vivo and In Vitro
Investigating the Effect and Potential Mechanism of Rhamnetin 3-O-α-Rhamnoside on Acute Liver Injury In Vivo and In Vitro. Dandan Deng, et al. Pharmaceuticals (Basel). 2025 Jan;18(1). PMC11769157, F9

Mechanism of TAA-induced activation of IKKβ/NF-κB signaling pathway inhibition by ARR
